MNXR166746: ent-cassa-12,15-diene 11-hydroxylase

Reaction: reduced [NADPH--hemoprotein reductase] (MNXM1090405) + ent-cassa-12,15-diene (MNXM1107104) + O2 (MNXM735438) = oxidized [NADPH--hemoprotein reductase] (MNXM1090406) + ent-11beta-hydroxycassa-12,15-diene (MNXM5736) + H2O (WATER)
Not balanced or not checked.
Compounds:
- reduced [NADPH--hemoprotein reductase] (MNXM1090405; rheaG:11964)
- ent-cassa-12,15-diene (MNXM1107104; chebi:50060), C20H32, charge 0, SMILES C=CC1=CC[C@@H]2[C@H](CC[C@@H]3C(C)(C)CCC[C@@]23C)[C@@H]1C
- O2 (MNXM735438; chebi:15379), O2, charge 0, SMILES O=O
- oxidized [NADPH--hemoprotein reductase] (MNXM1090406; rheaG:11965)
- ent-11beta-hydroxycassa-12,15-diene (MNXM5736; chebi:63662), C20H32O, charge 0, SMILES C=CC1=C[C@@H](O)[C@@H]2[C@H](CC[C@@H]3C(C)(C)CCC[C@@]23C)[C@@H]1C
- H2O (WATER; mnx:WATER), H2O, charge 0, SMILES [H]O[H]
EC numbers: 1.14.14.112 (ent-cassa-12,15-diene 11-hydroxylase)

The same reaction in each source database:
- Rhea 31967: ent-cassa-12,15-diene + reduced [NADPH--hemoprotein reductase] + O2 = ent-11beta-hydroxycassa-12,15-diene + oxidized [NADPH--hemoprotein reductase] + H2O + H(+)
